KISS1 mutation
KEGG variant 3814v1, Homo sapiens
Type: Loss of function
Gene: KISS1  metastasis-suppressor KiSS-1 preproprotein

Variations
* mutations; OmimVar: 603286

Networks
* KISS1-GnRH-LH/FSH-E2 signaling (nt06323)

Diseases
* Hypogonadotropic hypogonadism (H00255)

References
* Topaloglu AK et al. Inactivating KISS1 mutation and hypogonadotropic hypogonadism. N Engl J Med 366:629-35 (2012) doi:10.1056/NEJMoa1111184
* Trevisan CM et al. Kisspeptin/GPR54 System: What Do We Know About Its Role in Human Reproduction? Cell Physiol Biochem 49:1259-1276 (2018) doi:10.1159/000493406
